A drug group

Class:
- Ophthalmic agent
- DG03201  Intraocular pressure lowering agent

Name of this drug group: Combination of prostaglandin derivative and beta blocker
KEGG drug group DG03031

Members:
- D07505  Latanoprost and timolol maleate  <JP>
- D09815  Travoprost and timolol maleate  <JP>
- D10569  Tafluprost and timolol maleate  <JP>
- D10840  Bimatoprost and timolol
- D10804  Carteolol and latanoprost  <JP>

Comment:
- Antiglaucoma
